MNXR123458: cis-delta19-3-oxo-C38:1-[acyl-carrier protein] reductase

Reaction: O-{S-[(3R,19Z)-3-hydroxyoctatriacontenoylpantetheine]-4'-phosphoryl}-L-serine(1-) residue + NADP(+) = O-{S-[(19Z)-3-oxooctatriacontenoylpantetheine]-4'-phosphoryl}-L-serine(1-) residue + H(+) + NADPH
Mass and charge balanced.
EC numbers: 1.1.1.100 (3-oxoacyl-[acyl-carrier-protein] reductase); 1.1.1.M9

The same reaction in each source database:
- MetaCyc RXN1G-1053 (cis-delta19-3-oxo-C38:1-[acyl-carrier protein] reductase): a cis-delta19-3-hydroxyC38:1-[acp] + NADP+ <= a cis-delta19-3-oxo-C38:1-[acp] + NADPH + H+
- ModelSEED rxn26536 (cis-delta19-3-oxo-C38:1-[acyl-carrier protein] reductase; RXN1G-1053.c): NADPH + H+ + a cis-delta19-3-oxo-C38:1-[acp] = NADP + a cis-delta19-3-hydroxyC38:1-[acp]
- ModelSEED rxn38548 (cis-delta19-3-oxo-C38:1-[acyl-carrier protein] reductase; RXN1G-1053.d): NADPH + H+ + a cis-delta19-3-oxo-C38:1-[acp] = NADP + a cis-delta19-3-hydroxyC38:1-[acp]
- ModelSEED rxn38549 (cis-delta19-3-oxo-C38:1-[acyl-carrier protein] reductase; RXN1G-1053.m): NADPH + H+ + a cis-delta19-3-oxo-C38:1-[acp] = NADP + a cis-delta19-3-hydroxyC38:1-[acp]
- ModelSEED rxn38550 (cis-delta19-3-oxo-C38:1-[acyl-carrier protein] reductase; RXN1G-1053.n): NADPH + H+ + a cis-delta19-3-oxo-C38:1-[acp] = NADP + a cis-delta19-3-hydroxyC38:1-[acp]
